coagulation factor II (thrombin) receptor-like 3
KEGG ortholog K04236
Symbol: F2RL3, PAR4

## Pathways
Rap1 signaling pathway (map04015)
Neuroactive ligand-receptor interaction (map04080)
Complement and coagulation cascades (map04610)
Platelet activation (map04611)
Pathways in cancer (map05200)

## Functional classification
KEGG Orthology (KO) > Brite Hierarchies > Protein families: signaling and cellular processes > G protein-coupled receptors
G protein-coupled receptors > Rhodopsin family > Peptide > Thrombin

## Genes in model organisms
Homo sapiens (human): F2RL3
Mus musculus (house mouse): F2rl3
Rattus norvegicus (rat): F2rl3
Danio rerio (zebrafish): si:ch211-132p1.2

## Cross-references
GO: 0015057

## References
Kahn ML et al. Protease-activated receptors 1 and 4 mediate activation of human platelets by thrombin. J Clin Invest 103:879-87 (1999) doi:10.1172/JCI6042
